A compound

[Properties]
- Formula: C15H18O4
- Exact mass: 262.1205
- Mol weight: 262.30

[Classification]
- Lipids > PR  Prenol lipids > PR01 Isoprenoids > PR0103 C15 isoprenoids (sesquiterpenes) > PR010342 Pseudoguaiane sesquiterpenoids
- Phytochemical compounds > Terpenoids > Sesquiterpenoids (C15) > Pseudoguaianolide

This compound is Parthenin.
KEGG compound C09523

[Cross-references]
- CAS: 508-59-8
- PubChem: 11714
- ChEBI: 7938
- LIPIDMAPS: LMPR0103420001
- KNApSAcK: C00003344 C00021689
- J-GLOBAL: J12.219J
